RNA polymerase II nuclear localization protein
KEGG ortholog K28237
Symbol: SLC7A6OS, IWR1

Diseases:
Progressive myoclonic epilepsy (H00810)

Functional classification:
KEGG Orthology (KO) > Brite Hierarchies > Protein families: genetic information processing > Transcription machinery
Transcription machinery > Eukaryotic type > RNA polymerase II system > Other transcription-related factors > Others

Genes in model organisms:
Homo sapiens (human): SLC7A6OS
Mus musculus (house mouse): Slc7a6os
Drosophila melanogaster (fruit fly): fs(2)ltoPP43
Caenorhabditis elegans (nematode): W01G7.4
Saccharomyces cerevisiae (budding yeast): IWR1
Arabidopsis thaliana (thale cress): RDM4
Rattus norvegicus (rat): Slc7a6os
Danio rerio (zebrafish): slc7a6os
Schizosaccharomyces pombe (fission yeast): iwr1
Oryza sativa japonica (Japanese rice): 4349576, 4351292

References:
Benini A et al. slc7a6os gene plays a critical role in defined areas of the developing CNS in zebrafish. PLoS One 10:e0119696 (2015) doi:10.1371/journal.pone.0119696
Peiro-Chova L and Estruch F. The yeast RNA polymerase II-associated factor Iwr1p is involved in the basal and regulated transcription of specific genes. J Biol Chem 284:28958-67 (2009) doi:10.1074/jbc.M109.012153
